Relations of Homo sapiens SNORD96A in Comparative Toxicogenomics Database, through Pathway Commons

SNORD96A is affected by (-)-epigallocatechin 3-gallate [PMID 22079256]; alpha phellandrene [PMID 25075043]; cisplatin [PMID 27392435]; isobutanol [PMID 29432896]; potassium chromate [PMID 22079256]; tunicamycin [PMID 29453283]; versicolorin A [PMID 32106047].